OptFlux repository model iAK692: Cytosine exchange
Organism: an organism that the file does not name
2 reactions.

reaction | equation | compartment | EC | gene rule | PMID
CSNtex: Cytosine transport via diffusion (extracellular to periplasm) | cytosine [cytosol] <=> cytosine [extra_organism] | several | - | - | - Closed in the default model.
Boundary reactions, extra_organism, closed by default: cytosine.